Curated chemical-gene interactions, Comparative Toxicogenomics Database
Organism: Coturnix coturnix

The compound results in increased activity of protein:
- CAT (PMID 23440862)

Compound: dechlorane plus (MeSH C526360)
